Lipid kinase yegS (yegS, b2086, UniProt P76407)

Organism: Escherichia coli K-12 MG1655
EC: 2.7.1.-
Location: Cytoplasm
General function: Involved in diacylglycerol kinase activity
Specific function: In vitro phosphorylates phosphatidylglycerol but not diacylglycerol; the in vivo substrate is unknown

Reactions:
an L-1-phosphatidyl-glycerol + Adenosine triphosphate => an L-1-phosphatidylglycerol-phosphate + ADP + Hydrogen ion

Metabolites:
Adenosine triphosphate; ADP; Hydrogen ion

Gene Ontology:
Function: binding; catalytic activity; cation binding; diacylglycerol kinase activity; ion binding; kinase activity; lipid kinase activity; metal ion binding; transferase activity; transferase activity, transferring phosphorus-containing groups
Process: activation of protein kinase C activity by G-protein coupled receptor protein signaling pathway; cell surface receptor linked signaling pathway; G-protein coupled receptor protein signaling pathway; signaling; signaling pathway

References:
PMID 17351295, PMID 16511327, PMID 9278503, PMID 16738553, PMID 9097040